EC 3.2.1.8: endo-1,4-beta-xylanase (BRENDA) (part 12 of 24)
Reaction: (Xylbeta(1-4))n + H2O = (Xylbeta(1-4))n-m + (Xylbeta(1-4))m

Arora, N.; Banerjee, A.K.; Mutyala, S.; Murty, U.S. Comparative characterization of commercially important xylanase enzymes (2009), Bioinformation, 3, 446-453.
Organisms: Paecilomyces sp. 'thermophila', Paecilomyces sp. 'thermophila' J18
Protein: xynA (D1G4K3) (gene XynA) [Paecilomyces sp. 'thermophila', Paecilomyces sp. 'thermophila' J18]
Natural substrates and products: beta-1,4-endoxylanases are enzymes which randomly hydrolyse the beta-1,4-glycosidic bonds in the xylan backbone [Paecilomyces sp. 'thermophila', Paecilomyces sp. 'thermophila' J18]
Substrates and products: beta-1,4-xylan + H2O -> ? (xylan from birchwood, beechwood, and oat spelt) [Paecilomyces sp. 'thermophila', Paecilomyces sp. 'thermophila' J18]; the enzyme has an endohydrolytic mode of action and can hydrolyse xylotriose to xylobiose through transglycosylation [Paecilomyces sp. 'thermophila', Paecilomyces sp. 'thermophila' J18]
KM: Michaelis-Menten kinetics, Km values of XynA for birchwood xylan, beechwood xylan, and oat-spelt xylan are 4.4 mg/ml, 3.6 mg/ml, and 9.7 mg/ml, respectively [Paecilomyces sp. 'thermophila']
Specific activity: 706.1 µmol/min/mg (purified recombinant XynA) [Paecilomyces sp. 'thermophila']
Post-translational modification: glycoprotein (the protein sequence contains one possible N-glycosylation site, consensus Asn-Xaa-Ser/Thr, at position 25 and two potential O-glycosylation sites at positions 26/27, respectively) [Paecilomyces sp. 'thermophila']
Subunits: x * 26132, XynA, sequence calculation, x * 28000, XynA, SDS-PAGE [Paecilomyces sp. 'thermophila']
Molecular weight: 26132 Da (x * 26132, XynA, sequence calculation, x * 28000, XynA, SDS-PAGE) [Paecilomyces sp. 'thermophila']; 28000 Da (x * 26132, XynA, sequence calculation, x * 28000, XynA, SDS-PAGE) [Paecilomyces sp. 'thermophila']
pH optimum: 7 (recombinant His-tagged enzyme) [Paecilomyces sp. 'thermophila']
Temperature optimum: 75 °C (recombinant His-tagged enzyme) [Paecilomyces sp. 'thermophila']
pI: 5.47 (sequence calculation) [Paecilomyces sp. 'thermophila']
Thermal stability: 50 °C (recombinant His-tagged enzyme, 30 min, over 90% activity remaining) [Paecilomyces sp. 'thermophila']; 70 °C (recombinant His-tagged enzyme, half-life is 174.8 min) [Paecilomyces sp. 'thermophila']; 75 °C (recombinant His-tagged enzyme, half-life is 137.9 min) [Paecilomyces sp. 'thermophila']; 85 °C (recombinant His-tagged enzyme, 30 min, over 60% activity remaining, half-life is 68.2 min) [Paecilomyces sp. 'thermophila']
Cloning: gene xynA, DNA and amino acid sequence determination and analysis, subcloning in Escherichia coli strain DH5alpha, expression of C-terminally His-tagged enzyme in Escherichia coli strain BL21(DE3) [Paecilomyces sp. 'thermophila']
Purification: recombinant His-tagged enzyme 48fold from Escherichia coli by nickel affinity chromatography [Paecilomyces sp. 'thermophila']
Application: paper production (since XynA is thermostable and has no cellulase activity it can be potentially used for pretreatment of paper pulp before bleaching) [Paecilomyces sp. 'thermophila']
Names used: beta-1,4endoxylanase [Paecilomyces sp. 'thermophila']; xylanase [Paecilomyces sp. 'thermophila']; XynA [Paecilomyces sp. 'thermophila']

Chen, L.L.; Zhang, M.; Zhang, D.H.; Chen, X.L.; Sun, C.Y.; Zhou, B.C.; Zhang, Y.Z. Purification and enzymatic characterization of two beta-endoxylanases from Trichoderma sp. K9301 and their actions in xylooligosaccharide production (2009), Biores. Technol., 100, 5230-5236.
Organisms: Trichoderma sp., Trichoderma sp. K9301
Protein: two acidic beta-endoxylanases EX1 and EX2 [Trichoderma sp., Trichoderma sp. K9301]
Substrates and products: beta-1,4-xylan + H2O -> xylo-oligosaccharides (isozyme EX1 exhibits better affinity but lower hydrolytic efficiency than isozyme EX2 to xylans from beechwood, birchwood, and oat-spelt; product: product analysis by HPLC, overview) [Trichoderma sp., Trichoderma sp. K9301]; xylo-oligosaccharide + H2O -> ? (substrates from corn cobs) [Trichoderma sp., Trichoderma sp. K9301]
KM: 4.47 mM for beta-1,4-xylan (pH 5.6, 50°C, isozyme EX1, beechwood xylan) [Trichoderma sp.]; 8.33 mM for beta-1,4-xylan (pH 5.6, 50°C, isozyme EX2, beechwood xylan) [Trichoderma sp.]; 8.87 mM for beta-1,4-xylan (pH 5.6, 50°C, isozyme EX1, birchwood xylan) [Trichoderma sp.]; 11.7 mM for beta-1,4-xylan (pH 5.6, 50°C, isozyme EX2, birchwood xylan) [Trichoderma sp.]; 20 mM for beta-1,4-xylan (pH 5.6, 50°C, isozyme EX1, oat spelt xylan) [Trichoderma sp.]; 22.2 mM for beta-1,4-xylan (pH 5.6, 50°C, isozyme EX2, oat spelt xylan) [Trichoderma sp.]
Specific activity: 2836 U/g dry weight, secreted enzymes [Trichoderma sp.]
Localisation: extracellular (the endoxylanases are secreted) [Trichoderma sp.]
Subunits: x * 30100, isozyme EX1, SDS-PAGE, x * 20100, isozyme EX2, SDS-PAGE [Trichoderma sp.]
Molecular weight: 20100 Da (x * 30100, isozyme EX1, SDS-PAGE, x * 20100, isozyme EX2, SDS-PAGE) [Trichoderma sp.]; 30100 Da (x * 30100, isozyme EX1, SDS-PAGE, x * 20100, isozyme EX2, SDS-PAGE) [Trichoderma sp.]
pH optimum: 5 (isozyme EX2) [Trichoderma sp.]; 5.5 (isozyme EX1) [Trichoderma sp.]
pH range: 4-9 (activity range of EX1 and EX2, profiles, overview) [Trichoderma sp.]
Temperature optimum: 55 °C (isozyme EX2) [Trichoderma sp.]; 70 °C (isozyme EX1) [Trichoderma sp.]
Temperature range: 30-70 °C (activity range, isozyme EX2) [Trichoderma sp.]; 30-90 °C (activity range, isozyme EX1) [Trichoderma sp.]
pH stability: 3-10 (stability profile of EX1 and EX2, highly to completely stable at pH 4.0 to pH 9.0, inactivation at pH 3.0 and pH 10.0, overview) [Trichoderma sp.]
Thermal stability: 40-60 °C (purified isozyme EX1, stable at temperatures below 40°C, retains 50% activity after incubation at 50°C for 30 h, but it loses its activity rapidly at 60°C for 1 h) [Trichoderma sp.]; 50-60 °C (purified EX2, 48 h, 50% activity remaining) [Trichoderma sp.]
Purification: native isozymes EX1 and EX2 are purified from crude extract of the strain K9301 in solid fermentation by anion exchange chromatography and gel filtration to homogeneity [Trichoderma sp.]
Names used: beta-endoxylanase [Trichoderma sp.]

Al Balaa, B.; Brijs, K.; Gebruers, K.; Vandenhaute, J.; Wouters, J.; Housen, I. Xylanase XYL1p from Scytalidium acidophilum: site-directed mutagenesis and acidophilic adaptation (2009), Biores. Technol., 100, 6465-6471.
Organisms: Acidomyces acidophilus
Natural substrates and products: beta-1,4-xylan + H2O -> ?
Substrates and products: beta-1,4-xylan + H2O -> ? (xylan from beechwood); residues Asp60, Tyr35 and Glu141 play a role in the pH-dependent activity of xylanase XYL1p, overview
KM: Michaelis-Menten kinetics, wild-type and mutant enzymes, overview, wild-type enzyme Km for beechwood xylan is 14.8 mg/ml
kcat: 68.2 s-1 for beta-1,4-xylan (pH 4.0, 56°C, beechwood xylan)
Variants: D60N (site-directed mutagenesis, the mutant shows an increased pH optimum and over 90% reduced specific activity compared to the wild-type enzyme); D60N/E141A (site-directed mutagenesis, the mutant shows an increased pH optimum and over 90% reduced specific activity compared to the wild-type enzyme); D60N/Y35W (site-directed mutagenesis, the mutant shows an increased pH optimum and over 90% reduced specific activity compared to the wild-type enzyme); E141A (site-directed mutagenesis, the mutant shows an increased pH optimum, slightly reduced thermostability, 50% increase in specific activity at pH 4.0, and an overall increased catalytic efficiency compared to the wild-type enzyme); Y35W (site-directed mutagenesis, the mutant shows an increased pH optimum and 64% reduced specific activity compared to the wild-type enzyme); Y35W/E141A (site-directed mutagenesis, the mutant shows an increased pH optimum and 46% reduced specific activity compared to the wild-type enzyme)
pH optimum: 3.2 (wild-type enzyme); 3.7 (mutant Y35W); 4 (mutant E141A); 4 (mutant Y35W/E141A); 4.1 (mutant D60N); 4.4 (mutant D60N/Y35W); 4.7 (mutant D60N/E141A)
Temperature optimum: 50-60 °C (wild-type and mutant enzymes)
Temperature range: 25-70 °C
Cloning: cloning in Escherichia coli strain DH10B, overexpression of wild-type and mutant enzymes in Pichia pastoris strain X-33
Purification: recombinant wild-type and mutant enzymes from Pichia pastoris strain X-33 by TAXI inhibitor affinity chromatography
Names used: XYL1p; xylanase

Adsul, M.G.; Bastawde, K.B.; Gokhale, D.V. Biochemical characterization of two xylanases from yeast Pseudozyma hubeiensis producing only xylooligosaccharides (2009), Biores. Technol., 100, 6488-6495.
Organisms: Pseudozyma hubeiensis, Pseudozyma hubeiensis NCIM 3574
Protein: isolated from decaying sandal wood [Pseudozyma hubeiensis, Pseudozyma hubeiensis NCIM 3574]
Natural substrates and products: beta-1,4-xylan + H2O -> xylooligosaccharides [Pseudozyma hubeiensis, Pseudozyma hubeiensis NCIM 3574]
Substrates and products: beta-1,4-xylan + H2O -> xylotriose + xylotetraose + xylopentaose + xylopentaose + xylohexaose + xyloheptaose (PhX33 possesses three tryptophan and one carboxyl residues at the active site. The active site of PhX20 comprises one residue each of tryptophan, carboxyl and histidine; product: both the xylanases PhX33 and PhX20 produce only xylooligosaccharides with degree of polymerization 3-7 without formation of xylose and xylobiose. PhX33 hydrolyzes xylan to xylotriose, xylotetraose and xylopentaose and PhX20 gives xylotriose, xylotetraose, xylopentaose, xylohexaose, and xyloheptaose) [Pseudozyma hubeiensis, Pseudozyma hubeiensis NCIM 3574]
Inhibitors (-): 1-ethyl-3-(3-dimethylaminopropyl) carbodiimide (at 100 mM 20% inhibition of PhX20, 30% inhibition of PhX33) [Pseudozyma hubeiensis]; 2,4,6-Trinitrobenzenesulfonic acid (at 1 mM 90% inhibition of PhX20, 30% inhibition of PhX33) [Pseudozyma hubeiensis]; citraconic anhydride (at 50 mM no inhibition of PhX20, 10% inhibition of PhX33) [Pseudozyma hubeiensis]; diethyldicarbonate (at 5 mM 95% inhibition of PhX20, 10% inhibition of PhX33) [Pseudozyma hubeiensis]; no or poor inhibition of PhX33 and PhX20 by N-ethylmaleimide, iodoacetate, 2,3-butanedione, and N-acetylimidazole [Pseudozyma hubeiensis]; N-bromosuccinimide (complete inhibition of PhX33 and PhX20 at 1 mM) [Pseudozyma hubeiensis]; p-chloromercuribenzoate (at 50 mM 50% inhibition of PhX20, 40% inhibition of PhX33) [Pseudozyma hubeiensis]; Phenylglyoxal (at 10 mM 25% inhibition of PhX20, no inhibition of PhX33) [Pseudozyma hubeiensis]; Phenylmethylsulfonylfluoride (at 10 mM 15% inhibition of PhX20, 10% inhibition of PhX33) [Pseudozyma hubeiensis]
KM: Km for PhX33 and PhX20 is 7.6 mg/ml and 11.1 mg/ml, respectively using oat-spelt soluble xylan as substrate [Pseudozyma hubeiensis]
kcat: 1383 s-1 for beta-1,4-xylan (pH 7.0, 60°C, PhX33, oat spelt xylan) [Pseudozyma hubeiensis]; 3333 s-1 for beta-1,4-xylan (pH 7.0, 60°C, PhX20, oat spelt xylan) [Pseudozyma hubeiensis]
Specific activity: 407 µmol/min/mg (purified PhX33) [Pseudozyma hubeiensis]; 710 µmol/min/mg (purified PhX20) [Pseudozyma hubeiensis]
Post-translational modification: glycoprotein (PHX20 and PhX33) [Pseudozyma hubeiensis]
Subunits: x * 33500, about, PhX33, mass spectrometry, x * 20100, about, PhX20, mass spectrometry [Pseudozyma hubeiensis]; PhX33 contains predominant alpha-and, while PhX22 contains predominantly beta-sheets [Pseudozyma hubeiensis]
Molecular weight: 20100 Da (x * 33500, about, PhX33, mass spectrometry, x * 20100, about, PhX20, mass spectrometry) [Pseudozyma hubeiensis]; 33500 Da (x * 33500, about, PhX33, mass spectrometry, x * 20100, about, PhX20, mass spectrometry) [Pseudozyma hubeiensis]
pH optimum: 4.2 (PhX20, isoelectric focusing) [Pseudozyma hubeiensis]; 4.7-6 (PhX33, isoelectric focusing) [Pseudozyma hubeiensis]
Temperature optimum: 60 °C (assay at) [Pseudozyma hubeiensis]
Temperature range: 55-60 °C (PhX20) [Pseudozyma hubeiensis]; 60-65 °C (PhX33) [Pseudozyma hubeiensis]
pH stability: 2-9 (PhX20, 90% activity remains after 48 h) [Pseudozyma hubeiensis]; 3-9 (PhX33, 90% activity remains after 48 h) [Pseudozyma hubeiensis]
Thermal stability: 60 °C (purified PhX20, half-life is 10 min) [Pseudozyma hubeiensis]; 70 °C (purified PhX33, half-life is 15 min) [Pseudozyma hubeiensis]
Purification: native enzymes by anion exchange chromatography and gel filtration, PhX33 3.29fold, PhX20 5.73fold [Pseudozyma hubeiensis]
Names used: PhX20 [Pseudozyma hubeiensis]; PhX33 [Pseudozyma hubeiensis]

Shin, J.; Choi, J.; Lee, O.; Kim, Y.; Lee, D.; Kwak, Y.; Kim, W.; Rhee, I. Thermostable xylanase from Streptomyces thermocyaneoviolaceus for optimal production of xylooligosaccharides (2009), Biotechnol. Bioprocess Eng., 14, 391-399.
Organisms: Streptomyces thermocyaneoviolaceus, Streptomyces thermocyaneoviolaceus M049
Protein: Q9RMM4 (gene xynB) [Streptomyces thermocyaneoviolaceus, Streptomyces thermocyaneoviolaceus M049]
Natural substrates and products: beta-1,4-xylan + H2O -> xylo-oligosaccharides [Streptomyces thermocyaneoviolaceus, Streptomyces thermocyaneoviolaceus M049]
Substrates and products: beta-1,4-xylan + H2O -> xylo-oligosaccharides (from birchwood) [Streptomyces thermocyaneoviolaceus, Streptomyces thermocyaneoviolaceus M049]
pH optimum: 5 (native enzyme) [Streptomyces thermocyaneoviolaceus]
pH range: 3-9 (native enzyme, activity range, profile, overview) [Streptomyces thermocyaneoviolaceus]
Temperature optimum: 60 °C (native enzyme) [Streptomyces thermocyaneoviolaceus]
Temperature range: 30-70 °C (native enzyme, activity range, profile, overview) [Streptomyces thermocyaneoviolaceus]
pH stability: 3-10.5 (purified enzyme, stable at pH 4.5-10.5, 30% remaining at pH 3.0, overview) [Streptomyces thermocyaneoviolaceus]
Thermal stability: 30-70 °C (purified enzyme, 1 h, 65% activity remaining at 70°C, completely stable at 30-60°C, overview) [Streptomyces thermocyaneoviolaceus]
Cloning: gene xynB, DNA and amino acid sequence determination and analysis,over expression in Escherichia coli strain BLR(DE3) [Streptomyces thermocyaneoviolaceus]
Purification: native enzyme by ammonium sulfate fractionation, anion exchange chromatography, and gel filtration [Streptomyces thermocyaneoviolaceus]
Names used: xylanase [Streptomyces thermocyaneoviolaceus]

Lee, J.; Heo, S.; Lee, J.; Yoon, K.; Kim, Y.; Nam, S. Thermostability and xylan-hydrolyzing property of endoxylanase expressed in yeast Saccharomyces cerevisiae (2009), Biotechnol. Bioprocess Eng., 14, 639-644.
Organisms: Bacillus subtilis
Protein: Q45VU2 (xynB; gene xynB)
Substrates and products: beta-1,4-xylan + H2O -> xylobiose + xylotriose + ? (from birchwood; product: major products with equimolar ratio)
Localisation: extracellular
Post-translational modification: glycoprotein (the extracellular endoxylanase expressed in yeast shows an enhanced thermal stability due to the N-linked glycosylation, the native enzyme in Bacillus subtilis is not glycosylated)
pH optimum: 6.5 (assay at)
Temperature optimum: 60 °C (assay at)
Thermal stability: 60 °C (glycosylated recombinant enzyme, 30 h, 50% remaining activity. Unglycosylated native enzyme, 12 h, 50% activity remaining); 70 °C (glycosylated recombinant enzyme, 1 h, 90% remaining activity); 80 °C (glycosylated recombinant enzyme, 1 h, 86% remaining activity)
Cloning: gene xynB, expression in Saccharomyces cerevisiae strain SEY2102, the recombinant enzyme is secreted, and the extracellular endoxylanase expressed in yeast shows an enhanced thermal stability due to the N-linked glycosylation
Names used: beta-1,4-endoxylanase; endoxylanase

He, J.; Yu, B.; Zhang, K.; Ding, X.; Chen, D. Expression of endo-1,4-beta-xylanase from Trichoderma reesei in Pichia pastoris and functional characterization of the produced enzyme (2009), BMC Biotechnol., 9, 56.
Organisms: Trichoderma reesei, Trichoderma reesei RUT C-30
Protein: xyn2 (B2CNY5) (gene xyn2) [Trichoderma reesei, Trichoderma reesei RUT C-30]
Natural substrates and products: beta-1,4-xylan + H2O -> ? [Trichoderma reesei, Trichoderma reesei RUT C-30]
Substrates and products: beta-1,4-xylan + H2O -> ? (xylan from birchwood, beechwood, and oat spelt) [Trichoderma reesei, Trichoderma reesei RUT C-30]; no activity with Avicel, carboxymethylcellulose, and gellan gum [Trichoderma reesei, Trichoderma reesei RUT C-30]
KM: kinetics [Trichoderma reesei]
kcat: 139.6 s-1 for beta-1,4-xylan (pH 5.0, 50°C, beechwood xylan) [Trichoderma reesei]; 168.7 s-1 for beta-1,4-xylan (pH 5.0, 50°C, oat spelt xylan) [Trichoderma reesei]; 205.7 s-1 for beta-1,4-xylan (pH 5.0, 50°C, birchwood xylan) [Trichoderma reesei]
Specific activity: purified recombinant enzyme, 281.2 U/ml with birchwood xylan, 211.0 U/ml with beechwood xylan, and 261.0 U/ml with oat spelt xylan [Trichoderma reesei]
Subunits: x * 21000, recombinant enzyme, SDS-PAGE [Trichoderma reesei]
Molecular weight: 21000 Da (x * 21000, recombinant enzyme, SDS-PAGE) [Trichoderma reesei]
pH optimum: 6 [Trichoderma reesei]
pH range: 3-8 [Trichoderma reesei]
Temperature optimum: 60 °C [Trichoderma reesei]
Thermal stability: 50 °C (purified recombinant enzyme, 30 min, 94% activity remaining) [Trichoderma reesei]
Cloning: gene Xyn2, expression in Pichia pastoris under the control of the methanol inducible alcohol oxidase 1, AOX1, promoter. The recombiannt enzyme is secreted to the culture medium [Trichoderma reesei]

He, J.; Yin, J.; Wang, L.; Yu, B.; Chen, D. Functional characterisation of a recombinant xylanase from Pichia pastoris and effect of the enzyme on nutrient digestibility in weaned pigs (2010), Br. J. Nutr., 103, 1507-1513.
Organisms: Trichoderma reesei
Protein: gene xyn2
Substrates and products: beta-1,4-xylan + H2O -> xylotriose + xylobiose + ? (from oat spelt, birchwood, or beechwood, specificity, overview; product: as the main degradation products of Xyn2); Xyn2 shows no activity with gellan gum, Avicel, and carboxymethyl cellulose
kcat: 339.6 s-1 for beta-1,4-xylan (beechwood xylan, pH 6.0, 60°C, recombinant Xyn2); 435.7 s-1 for beta-1,4-xylan (birchwood xylan, pH 6.0, 60°C, recombinant Xyn2); 512.4 s-1 for beta-1,4-xylan (oat spelt xylan, pH 6.0, 60°C, recombinant Xyn2)
Subunits: x * 21000, Xyn2, SDS-PAGE
Molecular weight: 21000 Da (x * 21000, Xyn2, SDS-PAGE)
pH optimum: 6 (Xyn2)
pH range: 3-8 (activity range, profile, overview)
Temperature optimum: 60 °C (Xyn2)
Temperature range: 20-90 °C (activity range, profile, overview)
Thermal stability: 50 °C (purified enzyme, 30 min, loss of less that 10% activity); 60 °C (purified enzyme, 30 min, loss of about 70% activity); 70 °C (purified enzyme, 30 min, loss of over 90% activity)
Cloning: gene xyn2, expression in Pichia pastoris strain PX-1
Purification: recombinant Xyn2 from Pichia pastoris strain PX-1
Application: agriculture (unprocessed Xyn2, supplemented to a xylan-containing diet for weaned pigs, results an average body-weight gain increased by 16.9% with added Xyn2 at a concentration of 500 U/kg diet)
Names used: endoxylanase; xylanase 2; Xyn2

Luo, H.; Li, J.; Yang, J.; Wang, H.; Yang, Y.; Huang, H.; Shi, P.; Yuan, T.; Fan, Y.; Yao, B. A thermophilic and acid stable family-10 xylanase from the acidophilic fungus Bispora sp. MEY-1 (2009), Extremophiles, 13, 849-857.
Organisms: Bispora sp. MEY-1
Protein: xyl10C (D0QF43) (CGMCC 2500, gene xyl10C)
Natural substrates and products: beta-1,4-xylan + H2O -> ?
Substrates and products: beta-1,4-xylan + H2O -> ? (from oat spelt)
Metals and ions: Ag+ (activates 66.5% at 1 mM); Cr3+ (activates 19% at 10 mM); no effect by EDTA, Li+, Na+, and K+
Activators (+): 2-mercaptoethanol (activates 16% at 10 mM)
Inhibitors (-): Ca2+; Cu2+; Fe3+; Mg2+; poor inhibition by Ni2+ and Co2+; Pb2+; SDS (complete inhibition at 5 mM); Zn2+
Specific activity: 18830 µmol/min/mg (purified recombinant Xyl10C)
Source tissue: mycelium (grown on wheat bran)
Post-translational modification: glycoprotein
Subunits: x * 449000, Xyl10C, sequence calculation, x * 90000, about, glycosylated recombinant Xyl10C, SDS-PAGE, x * 55000, deglycosylated recombinant Xyl10C, SDS-PAGE
Molecular weight: 55000 Da (x * 449000, Xyl10C, sequence calculation, x * 90000, about, glycosylated recombinant Xyl10C, SDS-PAGE, x * 55000, deglycosylated recombinant Xyl10C, SDS-PAGE); 90000 Da (x * 449000, Xyl10C, sequence calculation, x * 90000, about, glycosylated recombinant Xyl10C, SDS-PAGE, x * 55000, deglycosylated recombinant Xyl10C, SDS-PAGE); 449000 Da (x * 449000, Xyl10C, sequence calculation, x * 90000, about, glycosylated recombinant Xyl10C, SDS-PAGE, x * 55000, deglycosylated recombinant Xyl10C, SDS-PAGE)
pH optimum: 4.5-5 (recombinant Xyl10C)
pH range: 2-7 (first peak at pH 3.0 with 63% of maximal activity, and second peak with maximal activity at pH 4.5-5.0, profile, overview)
Temperature optimum: 85 °C (recombinant Xyl10C)
Temperature range: 35-100 °C (activity range, 80% of maximal activity at 75-90°C, 20% at 100°C, and 10% at 40°C, profile, overview)
Thermal stability: 80 °C (purified recombinant Xyl10C, 60 min, completely stablem half-life is 45 h); 85 °C (purified recombinant Xyl10C, half-life is 3 h); 90 °C (purified recombinant Xyl10C, 10 min, 87% remaining activity)
Cloning: gene xyl10C from genomic DNA, DNA and amino acid sequence determination and analysis, sequence comparisons, overexpression in Pichia pastoris
Purification: recombinant Xyl10C 1.1fold from Pichia pastoris by anion exchange chromatography
Names used: endo-1,4-beta-xylanase; the enzyme belongs to the glycosyl hydrolase family 10, GH10; XYL10C

Yin, L.J.; Lin, H.H.; Chiang, Y.I.; Jiang, S.T. Bioproperties and purification of xylanase from Bacillus sp. YJ6 (2010), J. Agric. Food Chem., 58, 557-562.
Organisms: Bacillus sp. (in: Bacteria), Bacillus sp. (in: Bacteria) YJ6
Natural substrates and products: beta-1,4-xylan + H2O -> ? [Bacillus sp. (in: Bacteria), Bacillus sp. (in: Bacteria) YJ6]
Substrates and products: beta-1,4-xylan + H2O -> ? (from oat spelt, birchwood, or beechwood) [Bacillus sp. (in: Bacteria), Bacillus sp. (in: Bacteria) YJ6]
Metals and ions: Co2+ (activates the native enzyme) [Bacillus sp. (in: Bacteria)]; K+ (activates the native enzyme) [Bacillus sp. (in: Bacteria)]; Mg2+ (activates the native enzyme) [Bacillus sp. (in: Bacteria)]; Na+ (activates the native enzyme) [Bacillus sp. (in: Bacteria)]
Activators (+): 2-mercaptoethanol (native enzyme) [Bacillus sp. (in: Bacteria)]; glutathione (native enzyme) [Bacillus sp. (in: Bacteria)]
Inhibitors (-): Cu2+ (inhibits the native enzyme) [Bacillus sp. (in: Bacteria)]; Fe3+ (inhibits the native enzyme) [Bacillus sp. (in: Bacteria)]; Hg2+ (inhibits the native enzyme) [Bacillus sp. (in: Bacteria)]; leupeptin (inhibits the native enzyme) [Bacillus sp. (in: Bacteria)]; N-ethylmaleimide (inhibits the native enzyme) [Bacillus sp. (in: Bacteria)]; N-tosyl-L-phenylalanine chloromethyl ketone (inhibits the native enzyme) [Bacillus sp. (in: Bacteria)]; PMSF (inhibits the native enzyme) [Bacillus sp. (in: Bacteria)]
Specific activity: 1436 µmol/min/mg (purified native enzyme) [Bacillus sp. (in: Bacteria)]
Subunits: x * 19000, native enzyme, SDS-PAGE [Bacillus sp. (in: Bacteria)]
Molecular weight: 19000 Da (x * 19000, native enzyme, SDS-PAGE) [Bacillus sp. (in: Bacteria)]
pH optimum: 5 [Bacillus sp. (in: Bacteria)]
Temperature optimum: 50 °C [Bacillus sp. (in: Bacteria)]
pH stability: 5-9 (purified native enzyme, stable) [Bacillus sp. (in: Bacteria)]
Thermal stability: 50 °C (purified native enzyme, stable) [Bacillus sp. (in: Bacteria)]
Cloning: DNA and amino acid sequence determination and analysis, expression in Escherichia coli [Bacillus sp. (in: Bacteria)]
Purification: native enzyme 678.1fold from strain YJ6 to homogeneity by ammonium sulfate fractionation, dialysis, cation exchange chromatography, ultrafiltration, and gel filtration [Bacillus sp. (in: Bacteria)]
Names used: xylanase [Bacillus sp. (in: Bacteria)]

Fukuda, M.; Watanabe, S.; Yoshida, S.; Itoh, H.; Itoh, Y.; Kamio, Y.; Kaneko, J. Cell surface xylanases of the glycoside hydrolase family 10 are essential for xylan utilization by Paenibacillus sp. W-61 as generators of xylo-oligosaccharide inducers for the xylanase genes (2010), J. Bacteriol., 192, 2210-2219.
Organisms: Paenibacillus sp. W-61
Protein: genes xyn1, xyn3, and xyn5
Natural substrates and products: beta-1,4-xylan + H2O -> ?
Substrates and products: beta-1,4-xylan + H2O -> ? (water-soluble xylan)
Function: physiological function (two roles of Xyn5, localized on the cell surface, in water-insoluble xylan utilization: generation of the xylo-oligosaccharide inducers of all the xyn genes from water-insoluble xylan and attachment of the cells to the substrate so that the generated inducers can be immediately taken up by cells to activate expression of the xyn system, overview. Cell surface-bound Xyn5 is crucial for growth of strain W-61 in the water-insoluble xylan medium)
Expression: up-regulated (xylobiose, generated from water-insoluble xylan decomposition by Xyn5, is the most active inducer for xyn1 and xyn3, while xylotriose is the best inducer for xyn5. Enhancement of Xyn5 expression precedes the induction of other xylanase genes by water-insoluble xylan)
Localisation: cell surface (Xyn5, binds to the cell surface via the SLH domain); extracellular
Variants: a DELTAxyn5 mutant, as well as a xyn5DELTASLH mutant, lacking the SLH domain, grow poorly and produce minimal amounts of Xyn1 and Xyn3 on water-insoluble xylan. The xyn5DELTASLH mutant is secreted to the culture medium
pH optimum: 7 (assay at)
Temperature optimum: 37 °C (assay at)
Cloning: expression of wild-type and mutant enzymes in Escherichia coli strain BL21(DE3)
Names used: Xyn1, Xyn3, and Xyn5 are extracellular enzymes of the glycoside hydrolase families 11, 30, and 10, respectively; Xyn1; Xyn3; Xyn5

Wakiyama, M.; Yoshihara, K.; Hayashi, S.; Ohta, K. An extracellular endo-1,4-beta-xylanase from Aspergillus japonicus: Purification, properties, and characterization of the encoding gene (2010), J. Biosci. Bioeng., 109, 227-229.
Organisms: Aspergillus japonicus, Aspergillus japonicus MU-2
Protein: gene XynA [Aspergillus japonicus, Aspergillus japonicus MU-2]
Natural substrates and products: beta-1,4-xylan + H2O -> ? [Aspergillus japonicus, Aspergillus japonicus MU-2]
Specific activity: 566 µmol/min/mg (purified extracellular enzyme) [Aspergillus japonicus]
Localisation: extracellular [Aspergillus japonicus]
Source tissue: mycelium (grown on oat spelt) [Aspergillus japonicus]
Subunits: x * 25100, native enzyme, SDS-PAGE [Aspergillus japonicus]
Molecular weight: 25100 Da (x * 25100, native enzyme, SDS-PAGE) [Aspergillus japonicus]
pH optimum: 5 [Aspergillus japonicus]
Temperature optimum: 60 °C [Aspergillus japonicus]
Cloning: gene xynA, DNA and amino acid sequence determination and analysis, sequence comparisons [Aspergillus japonicus]
Names used: the enzymeprobably belongs to the glycoside hydrolase family 11, GH11 [Aspergillus japonicus]; XynA [Aspergillus japonicus]

Sajjad, M.; Khan, M.I.; Akbar, N.S.; Ahmad, S.; Ali, I.; Akhtar, M.W. Enhanced expression and activity yields of Clostridium thermocellum xylanases without non-catalytic domains (2010), J. Biotechnol., 145, 38-42.
Organisms: Acetivibrio thermocellus
Protein: xynC (O32374), xynZ (P10478) (xynC (O32374): xynC; strain ATCC 27405D, gene xynC; xynZ (P10478): xynZ; strain ATCC 27405D, gene xynZ)
Natural substrates and products: beta-1,4-xylan + H2O -> ?
Substrates and products: beta-1,4-xylan + H2O -> ? (from birchwood); beta-1,4-xylan + H2O -> ? (insoluble xylan from birchwood, and soluble xylan)
KM: Km values for mutants XynC-BC and XynC-C determined on soluble xylan are 3.1 mg/ml and 3.6 mg/ml, respectively; Km values for mutants XynZ-BDC and XynZ-C, determined on soluble xylan, are 33.3 mg/ml and 15.4 mg/ml, respectively
Specific activity: activities of wild-type XynC, and its domain deletion mutants, overview; activities of wild-type XynZ, and its domain deletion mutants, overview; 3-8 µmol/min/mg (purified mutant XynC-BC); 39 µmol/min/mg (purified mutant XynC-C); 79 µmol/min/mg (purified mutant XynZ-BDC); 390 µmol/min/mg (purified mutant XynZ-C)
Variants: generation of two constructs of XynC, one with its cellulose binding domain and the catalytic domain, pXynC-BC, and the other with only the catalytic domain, pXynC-C. The specific activities of XynC with and without the non-catalytic domains are similar; generation of two constructs of XynZ: pXynZ-BDC, which includes the dockerin domain, and pXynZ-C, which does not. For XynZ, the specific activity of the enzyme without the non-catalytic domains is about 5fold greater than that of the intact enzyme. The overall increase in activity is 9fold higher for XynZ-C versus XynZ-BDC
Temperature optimum: 30 °C (assay at)
Thermal stability: 70 °C (2 h, 87% activity of mutant Xyn-BDC is remaining, 42% of mutant Xyn-BDC); 70 °C (2 h, mutant Xyn-C loses all activity, while mutant XynC-BC retains 70% activity)
Cloning: gene xynC, subcloning in Escherichia coli strain DH5alpha, expression of wild-type and mutant enzymes in Escherichia coli; gene xynZ, subcloning in Escherichia coli strain DH5alpha, expression of wild-type and mutant enzymes in Escherichia coli
Names used: xylanase; XynC; XynZ

Rasmussen, L.E.; Soerensen, J.F.; Meyer, A.S. Kinetics and substrate selectivity of a Triticum aestivum xylanase inhibitor (TAXI) resistant D11F/R122D variant of Bacillus subtilis XynA xylanase (2010), J. Biotechnol., 146, 207-214.
Organisms: Bacillus subtilis
Protein: xynA (P18429)
Natural substrates and products: arabinoxylan + H2O -> xylo-oligosaccharide + ? (product: product analysis, overview); beta-1,4-xylan + H2O -> xylo-oligosaccharide + ? (product: product analysis, overview)
Substrates and products: arabinoxylan + H2O -> xylo-oligosaccharide + ? (higher activity with water-unextractable, than-extractable arabinoxylans, overview; product: product analysis, overview); beta-1,4-xylan + H2O -> xylo-oligosaccharide + ? (from birchwood xylan and wheat bran; product: product analysis, overview)
Inhibitors (-): Triticum aestivum xylanase inhibitor (TAXI, 44-50% inhibition of the wild-type enzyme, nearly no inhibition of enzyme mutant D11F/R122D)
Variants: D11F/R122D (the mutant shows highly decreased sensitivity to inhibitor Triticum aestivum xylanase inhibitor compared to wild-type enzyme)
Subunits: structure homology modelling of wild-type and mutant enzymes, overview
pH optimum: 6 (assay at)
Temperature optimum: 40 °C (assay at)
Names used: the enzyme belongs to glycosyl hydrolase family 11, GH11; xylanase; XynA

Joo, J.C.; Pohkrel, S.; Pack, S.P.; Yoo, Y.J. Thermostabilization of Bacillus circulans xylanase via computational design of a flexible surface cavity (2010), J. Biotechnol., 146, 31-39.
Organisms: Niallia circulans
Protein: xlnA (P09850)
Natural substrates and products: beta-1,4-xylan + H2O -> ?
KM: kinetics of wild-type and mutant enzymes
Variants: D101N (site-directed mutagenesis, deleterious mutation); D101N/G103F/R132A/R136A (site-directed mutagenesis, the mutant is expressed in inclusion bodies); F48Y (site-directed mutagenesis, the mutant shows increased thermostability and activity compared to the wild-type enzyme); F48Y/R49A/T50V/T147L (site-directed mutagenesis, the half-life of the mutant is 4fold increased compared to the wild-type enzyme); F48Y/T147L (site-directed mutagenesis, the half-life of the mutant is 7.5fold increased compared to the wild-type enzyme); F48Y/T50V (site-directed mutagenesis, the half-life of the mutant is increased compared to the wild-type enzyme); F48Y/T50V/T147L (site-directed mutagenesis, the half-life of the mutant is 15fold increased compared to the wild-type enzyme); G103F (site-directed mutagenesis, the mutation introduced a bulky hydrophobic residue causing a clash with the neighbouring residues that results in destabilization); R132A (site-directed mutagenesis, deleterious mutation); R136A (site-directed mutagenesis, deleterious mutation); R49A (site-directed mutagenesis, deleterious mutation); T147L (site-directed mutagenesis, the mutant shows increased thermostability and activity compared to the wild-type enzyme); T50V (site-directed mutagenesis, the mutant shows increased thermostability and activity compared to the wild-type enzyme); T50V/T147L (site-directed mutagenesis, the half-life of the mutant is increased compared to the wild-type enzyme)
pH optimum: 5.5 (assay at)
Temperature optimum: 40 °C (assay at)
Thermal stability: Tm of wild-type and mutant enzymes
Names used: Bcx; xylanase